# 3-sulfopropionaldehyde dehydrogenase
KEGG ortholog K28639
Symbol: hpfX
EC: 1.2.1.-

Reactions catalysed
  3-Oxopropane-1-sulfonate + CoA + NAD+ <=> 3-Sulfopropionyl-CoA + NADH + H+ (R13573)

Pathways
  Sulfoquinovose metabolism (map00566)

Cross-references
  COG: COG1012

References
  Chen Y et al. Study of sulfoglycolysis in Enterococcus gilvus reveals a widespread bifurcated pathway for dihydroxypropanesulfonate degradation. iScience 27:111010 (2024) PMID:39429772
